Curated chemical-gene interactions, Comparative Toxicogenomics Database
Organism: Homo sapiens

The compound results in decreased activity of protein:
- BACE1 (PMID 31194956)

Interactions in context:
- the compound inhibits the reaction [Ethanol results in increased secretion of CXCL8 protein] (PMID 28013186)
- the compound inhibits the reaction [Lipopolysaccharides results in increased secretion of CXCL8 protein] (PMID 28013186)
- the compound inhibits the reaction [Ethanol results in increased secretion of IFNG protein] (PMID 28013186)
- the compound inhibits the reaction [Ethanol results in increased phosphorylation of and results in increased activity of RELA protein] (PMID 28013186)
- the compound inhibits the reaction [Ethanol results in increased secretion of TNF protein] (PMID 28013186)
- the compound inhibits the reaction [Lipopolysaccharides results in increased secretion of TNF protein] (PMID 28013186)

Effects on cell and tissue processes:
- the compound inhibits the reaction [APP protein alternative form results in decreased cellular metabolic process], in PC12 Cells (PMID 31194956)

Compound: poncirin (MeSH C119641)
